N1b-N1c:*-C2c:C1a+C1a-C1a+C1a
KEGG reaction class RC00736 (atom-type changes at the reaction centre, the different atoms and the matched atoms)

## Substrate-product pairs
Dimethylamine / NG,NG-Dimethyl-L-arginine

## Reactions
NG,NG-Dimethyl-L-arginine + H2O <=> Dimethylamine + L-Citrulline (R02513)
